Cysteine Metabolism in Escherichia coli UM146
Subsystem of iUMN146_1321, a genome-scale metabolic model of Escherichia coli UM146. It holds 14 reactions and 25 genes.

1. Alanyl aminopeptidase (cys-gly) (AMPTASECG), EC 3.4.11.2, 3.4.13.18, 3.4.11.23, 3.4.11.1, 3.4.13.-
   Cys Gly + H2O → L-Cysteine + Glycine  (cytosol)
   Genes: UM146_16030 or pepN or UM146_21560 or UM146_04085

2. Cysteine Desulfhydrase (CYSDS), EC 4.4.1.28, 4.4.1.8, 4.4.1.1
   L-Cysteine + H2O → Hydrogen sulfide + Ammonium + Pyruvate  (cytosol)
   Genes: tnaA or UM146_01330

3. Cysteine synthase (CYSS), EC 2.5.1.47, 2.5.1.65
   O-Acetyl-L-serine + Hydrogen sulfide → Acetate + L-Cysteine + H+  (cytosol)
   Genes: UM146_04550 or cysM

4. D-cysteine desulfhydrase (CYSDDS), EC 4.4.1.15
   D-Cysteine + H2O → Hydrogen sulfide + Ammonium + Pyruvate  (cytosol)
   Genes: UM146_07585

5. L-cysteine sulfinic acid desulfurase (CYSSADS), EC 4.1.1.12, 4.4.1.1
   3-Sulfino-L-alanine + 2 H+ → L-Alanine + Sulfur dioxide  (cytosol)
   Genes: UM146_02515

6. 3-mercaptopyruvate sulfurtransferase (MCPST), EC 2.8.1.2
   Hydrogen cyanide + Mercaptopyruvate → H+ + Pyruvate + Thiocyanate  (cytosol)
   Genes: sseA

7. Sulfate adenyltransferase (SADT2), EC 2.7.7.4
   ATP + GTP + H2O + Sulfate → Adenosine 5'-phosphosulfate + GDP + Phosphate + Diphosphate  (cytosol)
   Genes: cysN and UM146_02795

8. Adenylyl-sulfate kinase (ADSK), EC 2.7.1.25
   Adenosine 5'-phosphosulfate + ATP → ADP + H+ + 3'-Phosphoadenylyl sulfate  (cytosol)
   Genes: UM146_02805

9. Phosphoadenylyl-sulfate reductase (thioredoxin) (PAPSR), EC 1.8.4.8
   3'-Phosphoadenylyl sulfate + Reduced thioredoxin → 2 H+ + Adenosine 3',5'-bisphosphate + Sulfite + Oxidized thioredoxin  (cytosol)
   Genes: (UM146_02780 and UM146_03805) or (UM146_02780 and trxA)

10. 3',5'-bisphosphate nucleotidase (BPNT), EC 3.1.3.7, 3.1.3.97
   H2O + Adenosine 3',5'-bisphosphate → AMP + Phosphate  (cytosol)
   Genes: UM146_21355

11. Sulfite reductase (NADPH2) (SULR), EC 1.8.1.2
   5 H+ + 3 NADPH + Sulfite → 3 H2O + Hydrogen sulfide + 3 NADP+  (cytosol)
   Genes: UM146_02775 and cysJ

12. Phosphoadenylyl-sulfate reductase (glutaredoxin) (PAPSR2), EC 1.8.4.8
   Glutaredoxin (reduced) + 3'-Phosphoadenylyl sulfate → Glutaredoxin (oxidized) + 2 H+ + Adenosine 3',5'-bisphosphate + Sulfite  (cytosol)
   Genes: (UM146_02780 and grxA) or (UM146_02780 and UM146_12010) or (UM146_02780 and UM146_08880) or (UM146_02780 and UM146_18215)

13. Serine O-acetyltransferase (SERAT), EC 2.3.1.30
   Acetyl-CoA + L-Serine ⇌ O-Acetyl-L-serine + CoA  (cytosol)
   Genes: cysE

14. S-sulfo-L-cysteine sulfite lyase (SCYSSL)
   2 Reduced glutathione + S-Sulfo-L-cysteine → L-Cysteine + Oxidized glutathione + H+ + Sulfite  (cytosol)

Genes: UM146_02805, UM146_16030, pepN, UM146_21560, UM146_04085, UM146_21355, UM146_07585, tnaA, UM146_01330, UM146_04550, cysM, UM146_02515, sseA, UM146_02780, UM146_03805, trxA, grxA, UM146_12010, UM146_08880, UM146_18215, cysN, UM146_02795, cysE, UM146_02775, cysJ